protein phosphatase 1 regulatory subunit 21
KEGG ortholog K17562
Symbol: PPP1R21, CCDC128, KLRAQ1

Diseases:
* Neurodevelopmental disorder with movement abnormalities or hypotonia (H02397)

Functional classification:
* KEGG Orthology (KO) > Brite Hierarchies > Protein families: metabolism > Protein phosphatases and associated proteins
* KEGG Orthology (KO) > Brite Hierarchies > Protein families: genetic information processing > Membrane trafficking
* Protein phosphatases and associated proteins > Protein serine/threonine phosphatases > Phosphoprotein phosphatases (PPPs) > Protein phosphatase-1 > PP1-interacting proteins (PIPs)
* Membrane trafficking > Endosome - Lysosome transport > Rab GTPases and associated proteins > FERRY complex

Genes in model organisms:
* Homo sapiens (human): PPP1R21
* Mus musculus (house mouse): Ppp1r21
* Drosophila melanogaster (fruit fly): CG6607
* Caenorhabditis elegans (nematode): F33E11.3
* Rattus norvegicus (rat): Ppp1r21
* Danio rerio (zebrafish): ppp1r21

References:
* Hendrickx A et al. Docking motif-guided mapping of the interactome of protein phosphatase-1. Chem Biol 16:365-71 (2009) doi:10.1016/j.chembiol.2009.02.012
